MNXR111163: R07542

Reaction: gamma-carotene = 1',2'-Dihydrochlorobactene
Not balanced or not checked.

The same reaction in each source database:
- KEGG R07542: gamma-Carotene <=> 1',2'-Dihydrochlorobactene
- ModelSEED rxn15688 (R07542): gamma-Carotene = 2 H+ + 1',2'-Dihydrochlorobactene
